small subunit ribosomal protein S15Ae
KEGG ortholog K02957
Symbol: RP-S15Ae, RPS15A

Pathways
  Ribosome (map03010)
  Coronavirus disease - COVID-19 (map05171)

Diseases
  Diamond-Blackfan anemia (H00237)

Functional classification
  KEGG Orthology (KO) > Brite Hierarchies > Protein families: genetic information processing > Ribosome
  Ribosome > Ribosomal proteins > Eukaryotes > Small subunit
  Ribosomal proteins [br01610.html] > Ribosomal proteins in prokaryotes and eukaryotes

Genes in model organisms
  Homo sapiens (human): RPS15A
  Mus musculus (house mouse): Rps15a-ps5, Rps15a
  Drosophila melanogaster (fruit fly): RpS15Ab, RpS15Aa
  Caenorhabditis elegans (nematode): rps-22
  Saccharomyces cerevisiae (budding yeast): RPS22A, RPS22B
  Arabidopsis thaliana (thale cress): RPS15A, rps15ab, AT2G39590, RPS15AD, rps15ae, AT5G59850
  Rattus norvegicus (rat): Rps15al4, Rps15al2, Rps15al7, Rps15a, Rps15al1
  Danio rerio (zebrafish): rps15a
  Schizosaccharomyces pombe (fission yeast): rps2201, rps2202
  Oryza sativa japonica (Japanese rice): 4328914, 4329361, 4342697

Cross-references
  COG: COG0096
  GO: 0022627

References
  Vladimirov SN et al. Characterization of the human small-ribosomal-subunit proteins by N-terminal and internal sequencing, and mass spectrometry. Eur J Biochem 239:144-9 (1996) PMID:8706699
  Ikeda F et al. Exome sequencing identified RPS15A as a novel causative gene for Diamond-Blackfan anemia. Haematologica 102:e93-e96 (2017) doi:10.3324/haematol.2016.153932
